XB-ART-57582:Mutations of the Transcriptional Corepressor ZMYM2 Cause Syndromic Urinary Tract Malformations. PMID:32891193
GO-CAM causal activity model. Organism: Xenopus tropicalis.
Gene products: zmym2

Activities:
1. activity of zmym2 [PMID 32891193]
   is causally upstream of or within step 2 (pronephros development) [PMID 32891193]

2. pronephros development
   part of: regulation of pronephric nephron tubule development [PMID 32891193]